Ywhae: innate immunity interactions
Curated in InnateDB. Organism: Mus musculus.

Mefv interacts with Ywhae (physical association). anti tag coimmunoprecipitation, epithelial cell, embryonic kidney cell line, PMID 27482109
Sh3bp4 interacts with Ywhae (physical association). two hybrid, PMID 19122209
TSC1 interacts with Ywhae (physical association). pull down, epithelial cell, cervical cancer cell line, PMID 12176984
TSC2 interacts with Ywhae (physical association). pull down, epithelial cell, cervical cancer cell line, PMID 12176984